MNXR202001: reaction in the MetaNetX namespace

Reaction: gamma-L-glutamylspermine (MNXM1378065) + H(+) (MNXM1) + ADP (MNXM40333) + phosphate (MNXM9) = ATP (MNXM3) + spermine (MNXM408) + L-glutamate (MNXM741173)
Mass and charge balanced.
Compounds:
- gamma-L-glutamylspermine (MNXM1378065; chebi:193052), C15H36N5O3, charge 3, SMILES [NH3+]CCC[NH2+]CCCC[NH2+]CCCNC(=O)CC[C@H]([NH3+])C(=O)[O-]
- H(+) (MNXM1; mnx:PROTON), H, charge 1, SMILES [H+]
- ADP (MNXM40333; chebi:456216), C10H12N5O10P2, charge -3, SMILES NC1=NC=NC2=C1N=CN2[C@@H]1O[C@H](COP(=O)([O-])OP(=O)([O-])[O-])[C@@H](O)[C@H]1O
- phosphate (MNXM9; chebi:43474), HO4P, charge -2, SMILES [H]OP(=O)([O-])[O-]
- ATP (MNXM3; chebi:30616), C10H12N5O13P3, charge -4, SMILES NC1=NC=NC2=C1N=CN2[C@@H]1O[C@H](COP(=O)([O-])OP(=O)([O-])OP(=O)([O-])[O-])[C@@H](O)[C@H]1O
- spermine (MNXM408; chebi:45725), C10H30N4, charge 4, SMILES [NH3+]CCC[NH2+]CCCC[NH2+]CCC[NH3+]
- L-glutamate (MNXM741173; chebi:29985), C5H8NO4, charge -1, SMILES [NH3+][C@@H](CCC(=O)[O-])C(=O)[O-]

The same reaction in each source database:
- Rhea 73895: spermine + L-glutamate + ATP = gamma-L-glutamylspermine + ADP + phosphate + H(+)
